RHEA:74191: N-methylcarbamate hydrolase

Enzyme classification: EC 3.5.1.137, N-methylcarbamate hydrolase
Equation: carbofuran + H2O + H(+) = 2,2-dimethyl-2,3-dihydro-1-benzofuran-7-ol + methylamine + CO2
Participants:
- carbofuran: CHEBI:34611; formula C12H15NO3, charge 0; SMILES CNC(=O)Oc1cccc2c1OC(C)(C)C2
- H2O [water]: CHEBI:15377; formula H2O, charge 0; SMILES O
- H(+) [hydron]: CHEBI:15378; formula H, charge 1; SMILES [H+]
- 2,2-dimethyl-2,3-dihydro-1-benzofuran-7-ol: CHEBI:38474; formula C10H12O2, charge 0; SMILES CC1(C)Cc2cccc(O)c2O1
- methylamine [methylammonium]: CHEBI:59338; formula CH6N, charge 1; SMILES C[NH3+]
- CO2 [carbon dioxide]: CHEBI:16526; formula CO2, charge 0; SMILES O=C=O
Reaction SMILES (left to right): CNC(=O)OC1=C2\OC(C)(C)C\C2=C/C=C\1.[H]O[H].[H+]>>CC1(C)CC2=C/C=C\C(O)=C\2O1.C[NH3+].O=C=O
Status: approved, chemically balanced.
Cross-references: MetaCyc RXN-22229
Specific form of: an N-methyl carbamate ester + H2O + H(+) = an alcohol + methylamine + CO2 (RHEA:74171)

Literature: PMID:14612234, PMID:29884759, PMID:27312345, PMID:1785941
